pyrazolanthrone (part 1 of 5)
Homo sapiens, Comparative Toxicogenomics Database, MeSH C432165

Pyrazolanthrone results in decreased activity of protein:
- CDK2, CSNK1D, DYRK1A, MAPK8, MAPK9, RPS6KB1, SGK1 (PMID 12534346)
- CASP2 (PMID 17317842)
- CASP3 (PMID 15095415)
- GCLM (PMID 16972261)
- MMP9 (PMID 22033475)

Pyrazolanthrone results in decreased expression of protein:
- CD207, CDH1 (PMID 15588916)
- HMOX1, SQSTM1 (PMID 27393035)
- NFE2L2, UBA7 (PMID 25649257)
- ALOX5 (PMID 23539630)
- CXCL8 (PMID 27836898)
- EGFR (PMID 15923621)
- TP53 (PMID 16450001)

Pyrazolanthrone results in increased expression of mRNA:
- CYP1A1, CYP1A2 (PMID 17959153)
- HNF4A, NR1H3 (PMID 19883121)
- CYP17A1 (PMID 16269825)
- MIR328 (PMID 25605016)

Pyrazolanthrone results in increased expression of protein:
- BAX, MYC, TP53 (PMID 15034932)
- CDKN1A, FAS (PMID 16061660)

Pyrazolanthrone results in decreased phosphorylation of protein:
- MAPK8, MAPK9 (PMID 34076342)
- CREB1 (PMID 25605016)
- FADD (PMID 16450001)
- JUN (PMID 15034932)

Pyrazolanthrone results in increased activity of protein:
- CASP3, CASP9 (PMID 15034932)
- FAS (PMID 16061660)

Pyrazolanthrone results in decreased expression of mRNA:
- CYP4F11 (PMID 19812349)
- EGFR (PMID 15923621)
- KLF6 (PMID 22486562)

Pyrazolanthrone results in increased expression of protein modified form:
- CASP3 (PMID 28383207)
- TP53 (PMID 26630137)

Pyrazolanthrone results in increased phosphorylation of protein:
- STAT3 (PMID 33030807)
- TP53 (PMID 25305377)

Pyrazolanthrone affects the expression of mRNA:
- MIR21 (PMID 24434654)

Interactions in context:
- pyrazolanthrone inhibits the reaction [MAP3K1 protein results in increased expression of ABCB1 mRNA] (PMID 15604272)
- pyrazolanthrone inhibits the reaction [Oxygen deficiency results in increased expression of ABCB1 mRNA] (PMID 15604272)
- pyrazolanthrone inhibits the reaction [hydroquinone results in increased expression of ADAM17 protein] (PMID 23791922)
- pyrazolanthrone inhibits the reaction [hydroquinone results in increased expression of and results in increased stability of ADAM17 mRNA] (PMID 23791922)
- pyrazolanthrone inhibits the reaction [Toluene 2,4-Diisocyanate results in increased expression of AGER protein] (PMID 33075463)
- pyrazolanthrone binds to and results in increased activity of AHR protein (PMID 17959153)
- pyrazolanthrone inhibits the reaction [Arsenic Trioxide affects the localization of AIFM1 protein] (PMID 18412143)
- pyrazolanthrone inhibits the reaction [arsenic trichloride results in increased activity of AKT1 protein] (PMID 22696236)
- pyrazolanthrone inhibits the reaction [Arsenic Trioxide results in decreased phosphorylation of and results in decreased activity of AKT1 protein] (PMID 20534739)
- pyrazolanthrone inhibits the reaction [cholix toxin, Vibrio cholerae results in increased phosphorylation of AKT1 protein] (PMID 28087840)
- pyrazolanthrone inhibits the reaction [diallyl trisulfide results in decreased phosphorylation of AKT1 protein] (PMID 22020565)
- pyrazolanthrone inhibits the reaction [Fingolimod Hydrochloride results in decreased phosphorylation of AKT1 protein] (PMID 25939952)
- pyrazolanthrone inhibits the reaction [Indomethacin results in increased phosphorylation of AKT1 protein] (PMID 17341418)
- pyrazolanthrone inhibits the reaction [rhoifolin results in decreased phosphorylation of AKT1 protein] (PMID 35383226)
- pyrazolanthrone inhibits the reaction [Phosphatidylinositols results in increased expression of APOA1 protein] (PMID 19013290)
- pyrazolanthrone inhibits the reaction [Paraquat results in increased expression of APOD mRNA] (PMID 21688324)
- pyrazolanthrone inhibits the reaction [Paraquat results in increased expression of APOD protein] (PMID 21688324)
- pyrazolanthrone inhibits the reaction [APP protein results in increased expression of and results in increased cleavage of CASP1 protein] (PMID 28004443)
- pyrazolanthrone inhibits the reaction [APP protein results in increased expression of and results in increased cleavage of IL1B protein] (PMID 28004443)
- pyrazolanthrone inhibits the reaction [APP protein results in increased expression of NLRP3 protein] (PMID 28004443)
- pyrazolanthrone inhibits the reaction [[Clioquinol co-treated with Copper] results in decreased expression of APP protein alternative form] (PMID 16648635)
- pyrazolanthrone inhibits the reaction [lipopolysaccharide, E coli O55-B5 results in decreased expression of AQP1 protein] (PMID 21647617)
- pyrazolanthrone affects the reaction [Quercetin inhibits the reaction [mibolerone results in increased expression of AR protein]] (PMID 20148354)
- pyrazolanthrone inhibits the reaction [2-(1'H-indole-3'-carbonyl)thiazole-4-carboxylic acid methyl ester results in increased phosphorylation of ATF2 protein] (PMID 24469321)
- pyrazolanthrone inhibits the reaction [2-aminodiphenyl results in increased expression of and results in increased phosphorylation of ATF2 protein] (PMID 23836369)
- pyrazolanthrone inhibits the reaction [ATF2 protein results in decreased susceptibility to Cisplatin] (PMID 12663670)
- pyrazolanthrone inhibits the reaction [Bortezomib results in increased phosphorylation of ATF2 protein] (PMID 12393500)
- pyrazolanthrone inhibits the reaction [Cisplatin results in increased activity of ATF2 protein] (PMID 12663670)
- pyrazolanthrone inhibits the reaction [Cisplatin results in increased phosphorylation of and results in increased activity of ATF2 protein] (PMID 12663670)
- pyrazolanthrone inhibits the reaction [hydroquinone results in increased phosphorylation of ATF2 protein] (PMID 23791922)
- pyrazolanthrone inhibits the reaction [O(2)-(2,4-dinitrophenyl) 1-((4-ethoxycarbonyl)piperazin-1-yl)diazen-1-ium-1,2-diolate results in increased phosphorylation of ATF2 protein] (PMID 22003962)
- pyrazolanthrone inhibits the reaction [sodium arsenite results in increased expression of ATF2 mRNA] (PMID 23591579)
- pyrazolanthrone inhibits the reaction [sodium arsenite results in increased expression of ATF2 protein] (PMID 23591579)
- pyrazolanthrone inhibits the reaction [sodium arsenite results in increased expression of ATF2 protein modified form] (PMID 23591579)
- pyrazolanthrone inhibits the reaction [Tetrachlorodibenzodioxin results in increased phosphorylation of ATF2 protein] (PMID 24469321)
- pyrazolanthrone inhibits the reaction [O(2)-(2,4-dinitrophenyl) 1-((4-ethoxycarbonyl)piperazin-1-yl)diazen-1-ium-1,2-diolate results in increased phosphorylation of ATF3 protein] (PMID 22003962)
- pyrazolanthrone inhibits the reaction [[sodium arsenite results in increased abundance of Arsenic] which results in increased expression of ATF3 protein] (PMID 33921748)
- pyrazolanthrone inhibits the reaction [honokiol results in increased expression of ATF4 protein] (PMID 33550458)
- pyrazolanthrone inhibits the reaction [naphtho(1,2-b)furan-4,5-dione results in increased expression of BAD protein] (PMID 19747539)
- pyrazolanthrone inhibits the reaction [Lipopolysaccharides results in increased expression of BAG3 mRNA] (PMID 22020323)
- pyrazolanthrone inhibits the reaction [Lipopolysaccharides results in increased expression of BAG3 protein] (PMID 22020323)
- pyrazolanthrone inhibits the reaction [Docetaxel results in increased activity of BAK1 protein] (PMID 17317842)
- MYC affects the reaction [pyrazolanthrone results in increased expression of BAX protein] (PMID 15034932)
- pyrazolanthrone affects the reaction [Methylmercury Compounds affects the localization of BAX protein] (PMID 34999165)
- pyrazolanthrone inhibits the reaction [3-oxo-29-noroleana-1,9(11),12-trien-2,20-dicarbonitrile results in increased expression of BAX protein] (PMID 24036456)
- pyrazolanthrone inhibits the reaction [4-vinyl-2,6-dimethoxyphenol results in increased expression of BAX protein] (PMID 30653946)
- pyrazolanthrone inhibits the reaction [Acetaminophen results in increased expression of BAX protein] (PMID 33959992)
- pyrazolanthrone inhibits the reaction [Arachidonic Acid affects the localization of BAX protein] (PMID 19540902)
- pyrazolanthrone inhibits the reaction [Docetaxel results in increased activity of BAX protein] (PMID 17317842)
- pyrazolanthrone inhibits the reaction [fisetin results in increased expression of BAX protein] (PMID 31044527)
- pyrazolanthrone inhibits the reaction [Methylmercury Compounds inhibits the reaction [BAX protein binds to YWHAZ protein]] (PMID 34999165)
- pyrazolanthrone inhibits the reaction [nickel sulfate results in increased expression of BAX protein] (PMID 35499276)
- pyrazolanthrone inhibits the reaction [Pt(O,O'-acac)(gamma-acac)(DMS) affects the localization of BAX protein] (PMID 21420390)
- pyrazolanthrone inhibits the reaction [sodium arsenite results in increased cleavage of BAX protein] (PMID 34861471)
- pyrazolanthrone inhibits the reaction [surfactin peptide results in increased expression of BAX protein] (PMID 19954742)
- pyrazolanthrone promotes the reaction [Arsenic Trioxide results in increased activity of and results in increased localization of BAX protein] (PMID 16972261)
- [U 0126 co-treated with pyrazolanthrone] inhibits the reaction [fisetin results in increased expression of BAX protein] (PMID 31044527)
- [XMU-MP-1 co-treated with U 0126 co-treated with pyrazolanthrone] inhibits the reaction [fisetin results in increased expression of BAX protein] (PMID 31044527)
- pyrazolanthrone inhibits the reaction [3-(2-hydroxy-4-(1,1-dimethylheptyl)phenyl)-4-(3-hydroxypropyl)cyclohexanol results in increased expression of BBC3 protein] (PMID 32540572)
- pyrazolanthrone inhibits the reaction [Arsenic Trioxide results in increased expression of BBC3 protein] (PMID 30472098)
- pyrazolanthrone inhibits the reaction [1,4-naphthoquinone analog results in decreased expression of BCL2 protein] (PMID 30871965)
- pyrazolanthrone inhibits the reaction [3-oxo-29-noroleana-1,9(11),12-trien-2,20-dicarbonitrile results in decreased expression of BCL2 protein] (PMID 24036456)
- pyrazolanthrone inhibits the reaction [4-vinyl-2,6-dimethoxyphenol results in decreased expression of BCL2 protein] (PMID 30653946)
- pyrazolanthrone inhibits the reaction [6-(N,N-dimethylamino)-2-(naphthalene-1-yl)-4-quinazolinone results in increased phosphorylation of BCL2 protein] (PMID 23212307)
- pyrazolanthrone inhibits the reaction [Arachidonic Acid results in decreased expression of BCL2 protein] (PMID 19540902)
- pyrazolanthrone inhibits the reaction [Arsenic Trioxide results in decreased expression of BCL2 protein] (PMID 30472098)
- pyrazolanthrone inhibits the reaction [Arsenic Trioxide results in increased phosphorylation of BCL2 protein] (PMID 18412143)
- pyrazolanthrone inhibits the reaction [Docetaxel results in increased phosphorylation of BCL2 protein] (PMID 14724571, 17317842)
- pyrazolanthrone inhibits the reaction [fosbretabulin results in increased phosphorylation of BCL2 protein] (PMID 24321340)
- pyrazolanthrone inhibits the reaction [naphtho(1,2-b)furan-4,5-dione results in decreased expression of BCL2 protein] (PMID 19747539)
- pyrazolanthrone inhibits the reaction [Oxidopamine results in decreased expression of BCL2 protein] (PMID 25446857)
- pyrazolanthrone inhibits the reaction [pachastrissamine analog inhibits the reaction [BCL2 protein binds to BECN1 protein]] (PMID 35123989)
- pyrazolanthrone inhibits the reaction [Pt(O,O'-acac)(gamma-acac)(DMS) results in decreased expression of BCL2 protein] (PMID 21420390)
- pyrazolanthrone inhibits the reaction [surfactin peptide results in decreased expression of BCL2 protein] (PMID 19954742)
- pyrazolanthrone inhibits the reaction [trimethyltin chloride results in decreased expression of BCL2 protein] (PMID 23423712)
- [pyrazolanthrone co-treated with U 0126] inhibits the reaction [fisetin results in decreased expression of BCL2L1 protein] (PMID 31044527)
- pyrazolanthrone inhibits the reaction [Arachidonic Acid results in decreased expression of BCL2L1 protein] (PMID 19540902)
- pyrazolanthrone inhibits the reaction [fisetin results in decreased expression of BCL2L1 protein] (PMID 31044527)
- pyrazolanthrone inhibits the reaction [naphtho(1,2-b)furan-4,5-dione results in decreased expression of BCL2L1 protein] (PMID 19747539)
- pyrazolanthrone inhibits the reaction [nickel sulfate results in decreased expression of BCL2L1 protein] (PMID 35499276)
- pyrazolanthrone inhibits the reaction [pachastrissamine analog inhibits the reaction [BCL2L1 protein binds to BECN1 protein]] (PMID 35123989)
- pyrazolanthrone inhibits the reaction [[Sulindac co-treated with Arsenic Trioxide] results in increased phosphorylation of BCL2L1 protein] (PMID 18281123)
- [XMU-MP-1 co-treated with pyrazolanthrone co-treated with U 0126] inhibits the reaction [fisetin results in decreased expression of BCL2L1 protein] (PMID 31044527)
- pyrazolanthrone inhibits the reaction [Docetaxel results in increased degradation of BCL2L11 protein] (PMID 17317842)
- pyrazolanthrone inhibits the reaction [Lovastatin results in increased expression of BCL2L11 protein] (PMID 18766339)
- pyrazolanthrone inhibits the reaction [Nimustine results in increased expression of BCL2L11 mRNA] (PMID 26418950)
- pyrazolanthrone inhibits the reaction [Temozolomide results in increased expression of BCL2L11 mRNA] (PMID 26418950)
- pyrazolanthrone inhibits the reaction [BDNF protein results in increased expression of SOD2 protein] (PMID 22261313)
- pyrazolanthrone promotes the reaction [polyphyllin I results in increased expression of BECN1 protein] (PMID 31421117)
- pyrazolanthrone promotes the reaction [Arsenic Trioxide results in increased cleavage of BID protein] (PMID 16972261)
- pyrazolanthrone promotes the reaction [IL1A protein results in increased expression of BIRC2 mRNA] (PMID 12832416)
- pyrazolanthrone inhibits the reaction [Arsenic Trioxide results in decreased expression of BIRC5 protein] (PMID 16328441, 21594580)
- pyrazolanthrone inhibits the reaction [naphtho(1,2-b)furan-4,5-dione results in decreased expression of BIRC5 protein] (PMID 19747539)
- pyrazolanthrone inhibits the reaction [sodium arsenite results in decreased expression of BIRC5 mRNA] (PMID 22706169)
- pyrazolanthrone inhibits the reaction [sodium arsenite results in decreased expression of BIRC5 protein] (PMID 22706169)
- pyrazolanthrone inhibits the reaction [Cadmium results in increased expression of BNIP3 protein] (PMID 24824807)
- pyrazolanthrone inhibits the reaction [sodium arsenite results in increased expression of BNIP3L protein] (PMID 34861471)
- pyrazolanthrone inhibits the reaction [1,4-naphthoquinone analog results in increased cleavage of CASP3 protein] (PMID 30871965)
- pyrazolanthrone inhibits the reaction [2,5-diaziridinyl-3-(hydroxymethyl)-6-methyl-1,4-benzoquinone analog results in decreased expression of CASP3 protein] (PMID 26630137)
- pyrazolanthrone inhibits the reaction [2-aminodiphenyl results in increased activity of CASP3 protein] (PMID 23836369)
- pyrazolanthrone inhibits the reaction [3-oxo-29-noroleana-1,9(11),12-trien-2,20-dicarbonitrile results in increased cleavage of CASP3 protein] (PMID 24036456)
- pyrazolanthrone inhibits the reaction [5-((4-methylphenyl)methylene)-2-(phenylamino)-4(5H)-thiazolone results in increased cleavage of CASP3 protein] (PMID 15831436)
- pyrazolanthrone inhibits the reaction [6-(N,N-dimethylamino)-2-(naphthalene-1-yl)-4-quinazolinone results in increased expression of CASP3 protein] (PMID 23212307)
- pyrazolanthrone inhibits the reaction [8-bromo-7-methoxychrysin results in increased activity of CASP3 protein] (PMID 20632440)
- pyrazolanthrone inhibits the reaction [Acetaminophen results in increased expression of CASP3 protein] (PMID 33959992)
- pyrazolanthrone inhibits the reaction [[Arsenic Trioxide co-treated with Ethacrynic Acid] results in increased cleavage of CASP3 protein] (PMID 23082001)
- pyrazolanthrone inhibits the reaction [Biological Products results in increased expression of CASP3 mRNA] (PMID 22654482)
- pyrazolanthrone inhibits the reaction [Bortezomib results in increased activity of CASP3 protein] (PMID 16357177)
- pyrazolanthrone inhibits the reaction [Bortezomib results in increased cleavage of CASP3 protein] (PMID 12393500)
- pyrazolanthrone inhibits the reaction [Chlorpyrifos results in increased expression of CASP3 protein modified form] (PMID 23416140)
- pyrazolanthrone inhibits the reaction [Citrinin results in increased activity of CASP3 protein] (PMID 18767140, 19361540)
- pyrazolanthrone inhibits the reaction [coronarin D results in increased expression of CASP3 protein modified form] (PMID 29968959)
- pyrazolanthrone inhibits the reaction [dehydroxymethylepoxyquinomicin results in increased cleavage of CASP3 protein] (PMID 15501958)
- pyrazolanthrone inhibits the reaction [Doxorubicin results in increased activity of CASP3 protein] (PMID 16843435)
- pyrazolanthrone inhibits the reaction [ellipticine results in increased cleavage of and results in increased activity of CASP3 protein] (PMID 21843585)
- pyrazolanthrone inhibits the reaction [fisetin results in increased cleavage of CASP3 protein] (PMID 31044527)
- pyrazolanthrone inhibits the reaction [flubendazole results in increased cleavage of CASP3 protein] (PMID 32652169)
- pyrazolanthrone inhibits the reaction [[fludarabine co-treated with 2-(4-morpholinyl)-8-phenyl-4H-1-benzopyran-4-one] results in increased cleavage of CASP3 protein] (PMID 15850772)
- pyrazolanthrone inhibits the reaction [Indomethacin results in increased activity of CASP3 protein] (PMID 17341418)
- pyrazolanthrone inhibits the reaction [Ketoconazole results in increased activity of CASP3 protein] (PMID 19631732)
- pyrazolanthrone inhibits the reaction [morusin results in increased cleavage of CASP3 protein] (PMID 33035517)
- pyrazolanthrone inhibits the reaction [Oxidopamine results in increased cleavage of CASP3 protein] (PMID 25446857)
- pyrazolanthrone inhibits the reaction [Oxygen deficiency promotes the reaction [HBEGF protein mutant form results in increased activity of CASP3 protein]] (PMID 19193634)
- pyrazolanthrone inhibits the reaction [Paraquat results in increased expression of CASP3 protein modified form] (PMID 28474156)
- pyrazolanthrone inhibits the reaction [Phytochemicals results in increased expression of CASP3 protein modified form] (PMID 25305377)
- pyrazolanthrone inhibits the reaction [polyphyllin I results in increased expression of CASP3 protein modified form] (PMID 31421117)
- pyrazolanthrone inhibits the reaction [Pulsatilla saponin D results in increased cleavage of CASP3 protein] (PMID 39954838)
- pyrazolanthrone inhibits the reaction [Quercetin results in increased cleavage of CASP3 protein] (PMID 21165570)
- pyrazolanthrone inhibits the reaction [rhoifolin results in increased cleavage of CASP3 protein] (PMID 35383226)
- pyrazolanthrone inhibits the reaction [[Sirolimus co-treated with 7-hydroxystaurosporine] results in increased cleavage of CASP3 protein] (PMID 15767555)
- pyrazolanthrone inhibits the reaction [sodium arsenite results in increased cleavage of CASP3 protein] (PMID 34861471)
- pyrazolanthrone inhibits the reaction [[Sulindac co-treated with Arsenic Trioxide] results in increased activity of CASP3 protein] (PMID 18281123)
- pyrazolanthrone promotes the reaction [dihydromyricetin results in increased cleavage of CASP3 protein] (PMID 27539140)
- pyrazolanthrone promotes the reaction [FAS protein results in increased cleavage of and results in increased activity of CASP3 protein] (PMID 16061660)
- pyrazolanthrone promotes the reaction [pachastrissamine analog results in increased cleavage of CASP3 protein] (PMID 35123989)
- pyrazolanthrone promotes the reaction [picrasidine I results in increased expression of CASP3 protein modified form] (PMID 34894061)
- pyrazolanthrone promotes the reaction [usnic acid results in increased activity of CASP3 protein] (PMID 25078063)
- [U 0126 co-treated with pyrazolanthrone] inhibits the reaction [fisetin results in increased cleavage of CASP3 protein] (PMID 31044527)
- [XMU-MP-1 co-treated with U 0126 co-treated with pyrazolanthrone] inhibits the reaction [fisetin results in increased cleavage of CASP3 protein] (PMID 31044527)
- pyrazolanthrone inhibits the reaction [Bortezomib results in increased cleavage of CASP4 protein] (PMID 16357177)
- pyrazolanthrone inhibits the reaction [dehydroxymethylepoxyquinomicin results in increased cleavage of CASP6 protein] (PMID 15501958)
- pyrazolanthrone inhibits the reaction [Indomethacin results in increased activity of CASP6 protein] (PMID 17341418)
- pyrazolanthrone inhibits the reaction [surfactin peptide results in increased cleavage of and results in increased activity of CASP6 protein] (PMID 19954742)
- pyrazolanthrone inhibits the reaction [ellipticine results in increased cleavage of and results in increased activity of CASP7 protein] (PMID 21843585)
- pyrazolanthrone promotes the reaction [dihydromyricetin results in increased cleavage of CASP7 protein] (PMID 27539140)
- pyrazolanthrone promotes the reaction [usnic acid results in increased activity of CASP7 protein] (PMID 25078063)
- pyrazolanthrone inhibits the reaction [6-(N,N-dimethylamino)-2-(naphthalene-1-yl)-4-quinazolinone results in increased expression of CASP8 protein] (PMID 23212307)
- pyrazolanthrone inhibits the reaction [Aminolevulinic Acid analog results in increased activity of CASP8 protein] (PMID 21138480)
- pyrazolanthrone inhibits the reaction [[Buthionine Sulfoximine co-treated with Arsenic Trioxide] results in increased cleavage of CASP8 protein] (PMID 17145888)
- pyrazolanthrone inhibits the reaction [coronarin D results in increased expression of CASP8 protein modified form] (PMID 29968959)
- pyrazolanthrone inhibits the reaction [dehydroxymethylepoxyquinomicin results in increased cleavage of CASP8 protein] (PMID 15501958)
- pyrazolanthrone inhibits the reaction [Quercetin results in increased cleavage of CASP8 protein] (PMID 21165570)
- pyrazolanthrone inhibits the reaction [[Sirolimus co-treated with 7-hydroxystaurosporine] results in increased cleavage of CASP8 protein] (PMID 15767555)
- pyrazolanthrone promotes the reaction [Arsenic Trioxide results in increased activity of CASP8 protein] (PMID 16972261)
- pyrazolanthrone promotes the reaction [FAS protein results in increased cleavage of and results in increased activity of CASP8 protein] (PMID 16061660)
- pyrazolanthrone inhibits the reaction [5-((4-methylphenyl)methylene)-2-(phenylamino)-4(5H)-thiazolone results in increased cleavage of CASP9 protein] (PMID 15831436)
- pyrazolanthrone inhibits the reaction [6-(N,N-dimethylamino)-2-(naphthalene-1-yl)-4-quinazolinone results in increased expression of CASP9 protein] (PMID 23212307)
- pyrazolanthrone inhibits the reaction [Aminolevulinic Acid analog results in increased activity of CASP9 protein] (PMID 21138480)
- pyrazolanthrone inhibits the reaction [coronarin D results in increased expression of CASP9 protein modified form] (PMID 29968959)
- pyrazolanthrone inhibits the reaction [dehydroxymethylepoxyquinomicin results in increased cleavage of CASP9 protein] (PMID 15501958)
- pyrazolanthrone inhibits the reaction [Indomethacin results in increased activity of CASP9 protein] (PMID 17341418)
- pyrazolanthrone inhibits the reaction [morusin results in increased cleavage of CASP9 protein] (PMID 33035517)
- pyrazolanthrone inhibits the reaction [Pt(O,O'-acac)(gamma-acac)(DMS) results in increased activity of CASP9 protein] (PMID 21420390)
- pyrazolanthrone inhibits the reaction [Quercetin results in increased cleavage of CASP9 protein] (PMID 21165570)
- pyrazolanthrone promotes the reaction [dihydromyricetin results in increased cleavage of CASP9 protein] (PMID 27539140)
- pyrazolanthrone inhibits the reaction [rhoifolin results in increased activity of CAT protein] (PMID 35383226)
- pyrazolanthrone promotes the reaction [Pyrogallol results in decreased expression of CAT protein] (PMID 20191265)
- pyrazolanthrone inhibits the reaction [Allopurinol results in increased expression of CCL2 mRNA] (PMID 26641773)
- pyrazolanthrone inhibits the reaction [[Cadmium Chloride results in increased abundance of Cadmium] which results in increased secretion of CCL2 protein] (PMID 33075233)
- pyrazolanthrone inhibits the reaction [Lipopolysaccharides results in increased expression of CCL2 mRNA] (PMID 26862037)
- pyrazolanthrone inhibits the reaction [Lipopolysaccharides results in increased expression of CCL2 protein] (PMID 26862037)
- pyrazolanthrone promotes the reaction [IL1A protein results in increased expression of CCL8 mRNA] (PMID 12832416)
- [pyrazolanthrone co-treated with U 0126] inhibits the reaction [fisetin results in decreased expression of CCN2 protein] (PMID 31044527)
- pyrazolanthrone inhibits the reaction [fisetin results in decreased expression of CCN2 protein] (PMID 31044527)
- [XMU-MP-1 co-treated with pyrazolanthrone co-treated with U 0126] inhibits the reaction [fisetin results in decreased expression of CCN2 protein] (PMID 31044527)
- pyrazolanthrone inhibits the reaction [6-(N,N-dimethylamino)-2-(naphthalene-1-yl)-4-quinazolinone results in increased expression of CCNB1 protein] (PMID 23212307)
- pyrazolanthrone inhibits the reaction [7,8-Dihydro-7,8-dihydroxybenzo(a)pyrene 9,10-oxide results in increased expression of CCND1 mRNA] (PMID 19801633)
- pyrazolanthrone inhibits the reaction [kahweol results in decreased expression of CCND1 protein] (PMID 27424123)
- pyrazolanthrone inhibits the reaction [kahweol results in increased phosphorylation of CCND1 protein] (PMID 27424123)
- pyrazolanthrone inhibits the reaction [Silicon Dioxide results in increased expression of CCR2 protein] (PMID 26163174)
- pyrazolanthrone inhibits the reaction [Calcitriol results in increased expression of CD14 protein] (PMID 14729647)
- pyrazolanthrone inhibits the reaction [Lipopolysaccharides results in increased expression of CD14 protein] (PMID 18180316)
- pyrazolanthrone promotes the reaction [nickel sulfate results in decreased expression of CD207 protein] (PMID 15588916)
- pyrazolanthrone inhibits the reaction [5-(2,4-dihydroxybenzylidene)-2-(phenylimino)-1,3-thiazolidin affects the expression of CDC25C protein] (PMID 16179969)
- pyrazolanthrone inhibits the reaction [[sodium arsenite results in increased abundance of Arsenic] which results in decreased expression of CDH1 protein] (PMID 33396024)
- pyrazolanthrone promotes the reaction [nickel sulfate results in decreased expression of CDH1 protein] (PMID 15588916)
- pyrazolanthrone inhibits the reaction [Varenicline results in decreased expression of CDH5] (PMID 28842382)
- pyrazolanthrone inhibits the reaction [6-(N,N-dimethylamino)-2-(naphthalene-1-yl)-4-quinazolinone results in increased expression of CDK1 protein] (PMID 23212307)
- pyrazolanthrone inhibits the reaction [naphtho(1,2-b)furan-4,5-dione results in decreased expression of CDK2 protein] (PMID 19747539)
- pyrazolanthrone inhibits the reaction [Arsenic Trioxide results in increased expression of CDKN1A protein] (PMID 31734849)
- pyrazolanthrone inhibits the reaction [tributyltin results in increased expression of CDKN1A protein] (PMID 36319700)
- pyrazolanthrone promotes the reaction [Arsenic Trioxide results in increased expression of CDKN1A mRNA] (PMID 15961274, 16283431)
- pyrazolanthrone promotes the reaction [Arsenic Trioxide results in increased expression of CDKN1A protein] (PMID 16283431)
- pyrazolanthrone promotes the reaction [EGF protein results in increased expression of CDKN1A mRNA] (PMID 15961274)
- pyrazolanthrone inhibits the reaction [Glucose results in increased localization of and results in increased activity of CEBPA protein] (PMID 24376792)
- pyrazolanthrone inhibits the reaction [Calcitriol results in increased expression of CEBPB mRNA] (PMID 14729647)
- pyrazolanthrone inhibits the reaction [Calcitriol results in increased expression of CEBPB protein] (PMID 14729647)
- pyrazolanthrone inhibits the reaction [Glucose results in increased localization of and results in increased activity of CEBPB protein] (PMID 24376792)
- pyrazolanthrone inhibits the reaction [Glucose results in increased localization of and results in increased activity of CEBPD protein] (PMID 24376792)
- pyrazolanthrone inhibits the reaction [2,2',4,4'-tetrabromodiphenyl ether results in increased expression of CRH mRNA] (PMID 28189027)
- pyrazolanthrone inhibits the reaction [Particulate Matter results in increased secretion of CSF2 protein] (PMID 19460412)
- pyrazolanthrone inhibits the reaction [IL1A protein results in increased expression of CXCL10 mRNA] (PMID 12832416)
- pyrazolanthrone promotes the reaction [IL1A protein results in increased expression of CXCL3 mRNA] (PMID 12832416)
- pyrazolanthrone inhibits the reaction [Allopurinol results in increased expression of CXCL8 mRNA] (PMID 26641773)
- pyrazolanthrone inhibits the reaction [Arsenic Trioxide promotes the reaction [lipopolysaccharide, E coli O55-B5 results in increased secretion of CXCL8 protein]] (PMID 21777978)
- pyrazolanthrone inhibits the reaction [benzoylcarbonyl-aspartyl-glutamyl-valyl-aspartyl-fluoromethyl ketone promotes the reaction [nickel chloride results in increased expression of CXCL8 protein]] (PMID 38104653)
- pyrazolanthrone inhibits the reaction [cadmium acetate results in increased secretion of CXCL8 protein] (PMID 27427241)
- pyrazolanthrone inhibits the reaction [Diclofenac analog results in increased expression of CXCL8 mRNA] (PMID 24104198)
